MNXR165553: D-proline reductase

Reaction: [PrdC protein]-Se-L-selenocysteinyl-S-L-cysteine + 5-aminopentanoate = [PrdC protein]-L-selenocysteine/L-cysteine + D-proline
Not balanced or not checked.
Compounds:
- [PrdC protein]-Se-L-selenocysteinyl-S-L-cysteine (MNXM1091011; rheaG:14983)
- 5-aminopentanoate (MNXM792; chebi:356010), C5H11NO2, charge 0, SMILES [NH3+]CCCCC(=O)[O-]
- [PrdC protein]-L-selenocysteine/L-cysteine (MNXM1091012; rheaG:14984)
- D-proline (MNXM162989; chebi:57726), C5H9NO2, charge 0, SMILES O=C([O-])[C@H]1CCC[NH2+]1
EC numbers: 1.21.4.1 (D-proline reductase)

The same reaction in each source database:
- Rhea 12737: [PrdC protein]-Se-L-selenocysteinyl-S-L-cysteine + 5-aminopentanoate = [PrdC protein]-L-selenocysteine/L-cysteine + D-proline
